# Revakinagene taroretcel (USAN/INN)
KEGG drug D13084
Also called: Revakinagene taroretcel-lwey; Encelto (TN)

Properties
* Type: Cellular therapy product

Efficacy
* Neurodegenerative diseases agent, Ophthalmic agent

Targets
* CNTF

Pathways of the targets
* Cytokine-cytokine receptor interaction (hsa04060)
* JAK-STAT signaling pathway (hsa04630)

Classification
* Target-based classification of drugs > Cytokines and receptors > Cytokines > CSF and other factors > CNTF
* New drug approvals in the USA [br08319.html] > Cellular and gene therapy products
* New drug approvals in the USA, Europe and Japan [br08328.html] > Approval dates by FDA, EMA and PMDA

Comment
* Cell-based gene therapy
* Treatment of Macular telangiectasia type II
* Product: D13084<US>

Cross-references
* PubChem: 507530399
